MNXR158786: Steryl-Ester Acylhydrolase

Reaction: Cholesterol-Ester-8,11-Eico + H2O = 8,11-Eicosadienoic acid + cholesterol
Not balanced or not checked.
Compounds:
- Cholesterol-Ester-8,11-Eico (MNXM1092254; biggM:M01481)
- H2O (WATER; mnx:WATER), H2O, charge 0, SMILES [H]O[H]
- 8,11-Eicosadienoic acid (MNXM489476; chebi:180356), C20H36O2, charge 0, SMILES CCCCCCCC/C=C/C/C=C/CCCCCCC(=O)O
- cholesterol (MNXM726122; chebi:16113), C27H46O, charge 0, SMILES CC(C)CCC[C@@H](C)[C@H]1CC[C@H]2[C@@H]3CC=C4C[C@@H](O)CC[C@]4(C)[C@H]3CC[C@]12C

The same reaction in each source database:
- BiGG HMR_3709 (Steryl-Ester Acylhydrolase): H+ + Chsterol c + 8Z,11Z-Eicosadienoic Acid = H2O H2O + Cholesterol-Ester-8,11-Eico
